Possible Homo sapiens genes, matched automatically to the figure's text: IL9, SIRT1, MTOR, HIF1A, IL2, MT-CO2, HMGB1, MYD88, STAT3, FOXP3, BCLAF1, IL18
Possible Mus musculus genes, matched automatically to the figure's text: Il9, Sirt1, Mtor, Hif1a, Il2, mt-Co2, Hmgb1, Myd88, Stat3, Foxp3, Bclaf1, Il18

Caption: Targets of SIRT1 in the immune responses. SIRT1 inhibits immune activity via deacetylation of multiple targets. Nuclear factor κ-light-chain-enhancer of activated B cells (NF-κB) and activator protein 1 (AP-1) are key transcription factors involved in the production of inflammatory cytokines and immune hyperactivation. B-cell lymphoma 2-associated factor 1 (Bclaf1) was found to be regulated by NF-κB, which is associated with immune cell survival. SIRT1 restrains the high-mobility group box 1 (HMGB1) exocytosis to exert protective and anti-inflammatory effects by inhibiting the HMGB1/TLR4/MyD88/NF-κB signaling pathway. Fork head box P3 (FOXP3), signal transducer and activator of transcription 3 (STAT3), and retinoid acid receptor-related orphan receptor gamma t (RORγt) are pivotal regulators of T cell differentiation into regulatory T cells (Tregs) and Th17 cells. Th9 cell differentiation and the release of IL-9 are regulated through SIRT1-mTOR-HIF1α signaling.
Paper: The Role of Sirtuin-1 in Immune Response and Systemic Lupus Erythematosus. Yueqi Qiu, et al. Front Immunol. 2021;12:632383. PMC8110204, F2
Pathway figure: Sirtuin-1 in Immune Response and Systemic Lupus Erythematosus
